AhR activation leading to preeclampsia
Adverse outcome pathway 151, AOP-Wiki
OECD status: Under Development

Events in order:
1. Molecular initiating event: Activation, AhR [molecular level]
2. Key event: dimerization, AHR/ARNT [molecular level]
3. Key event: reduced dimerization, ARNT/HIF1-alpha [molecular level]
4. Key event: reduced production, VEGF [cellular level]
5. Key event: abnormal, placental vasculature morphology [tissue level]
6. Key event: increase, placental insufficiency [organ level]
7. Adverse outcome: increase, Preeclampsia [individual level]

Causal links:
- Activation, AhR leads to dimerization, AHR/ARNT (adjacent)
- dimerization, AHR/ARNT leads to reduced dimerization, ARNT/HIF1-alpha (adjacent)
- reduced dimerization, ARNT/HIF1-alpha leads to reduced production, VEGF (adjacent)
- reduced production, VEGF leads to abnormal, placental vasculature morphology (adjacent)
- abnormal, placental vasculature morphology leads to increase, placental insufficiency (adjacent)
- increase, placental insufficiency leads to increase, Preeclampsia (adjacent)

Taxa (evidence): Homo sapiens, Mus musculus
Life stages: Pregnancy
Sex: Female (high)

Evidence for chemical initiation (Activation, AhR):
The AHR can be activated by several structurally diverse chemicals, but binds preferentially to planar halogenated aromatic hydrocarbons and polycyclic aromatic hydrocarbons. Dioxin-like compounds (DLCs), which include polychlorinated dibenzo-p-dioxins (PCDDs), polychlorinated dibenzofurans (PCDFs) and certain polychlorinated biphenyls (PCBs), are among the most potent AHR ligands[38]. Only a subset of PCDD, PCDF and PCB congeners has been shown to bind to the AHR and cause toxic effects to those elicited by TCDD. Until recently, TCDD was considered to be the most potent DLC in birds[39]; however, recent reports indicate that 2,3,4,7,8-pentachlorodibenzofuran (PeCDF) is more potent than TCDD in some species of birds.[40][13][41][21][42][43] When screened for their ability to induce aryl hydrocarbon hydroxylase (AHH) activity, dioxins with chlorine atoms at a minimum of three out of the four lateral ring positions, and with at least one non-chlorinated ring position are the most active[44]. Of the dioxin-like PCBs, non-ortho congeners are the most toxicologically active, while mono-ortho PCBs are generally less potent[45][9]. Chlorine substitution at ortho positions increases the energetic costs of assuming the coplanar conformation required for binding to the AHR [45]. Thus, a smaller proportion of mono-ortho PCB molecules are able to bind to the AHR and elicit toxic effects, resulting in reduced potency of these congeners. Other PCB congeners, such as di-ortho substituted PCBs, are very weak AHR agonists and do not likely contribute to dioxin-like effects [9].
- Contrary to studies of birds and mammals, even the most potent mono-ortho PCBs bind to AhRs of fishes with very low affinity, if at all (Abnet et al 1999; Doering et al 2014; 2015; Eisner et al 2016; Van den Berg et al 1998).
The role of the AHR in mediating the toxic effects of planar hydrophobic contaminants has been well studied, however the endogenous role of the AHR is less clear [1]. Some endogenous and natural substances, including prostaglandin PGG2 and the tryptophan derivatives indole-3-carbinol, 6-formylindolo[3,2-b]carbazole (FICZ) and kynurenic acid can bind to and activate the AHR. [6][46][47][48][49] The AHR is thought to have important endogenous roles in reproduction, liver and heart development, cardiovascular function, immune function and cell cycle regulation [50][38][51][52][53][54][46][55][56][57] and activation of the AHR by DLCs may therefore adversely affect these processes.

Known modulating factors:
Modulating Factor (MF) | Influence or Outcome | KER(s) involved
| |